Organism: Homo sapiens

Regulation collected from pathway and interaction resources:
1. SELL (L-selectin) acts on [this gene product] [Baccin2019, CellChatDB, CellPhoneDB, HPMR, KEGG, Wang; PMID 7692600, 8977216, 12889478]
2. NFYA+NFYB+NFYC complex activates [this gene product] [SPIKE; PMID 10572091]
3. PRKCD (Protein kinase C delta type) acts on [this gene product] [HPRD, PhosphoPoint; PMID 1694174]
4. SELP (P-selectin) acts on [this gene product] [Baccin2019, CellPhoneDB; PMID 12189250]
5. Signalling regulators without a cited paper, each acts on [this gene product]: AKT2 [iPTMnet]
6. Signalling regulators without a cited paper, each activates [this gene product]: CXCL12, MYB [Wang]
7. MYB (Transcriptional activator Myb) induces transcription of [this gene product] [ExTRI, GEREDB, NTNU.Curated, RegNetwork, TRED, TRRUST, DoRothEA confidence A; PMID 7509358, 7523384, 8798443, 9766450]
8. MZF1 (Myeloid zinc finger 1) induces transcription of [this gene product] [ExTRI, GOA, HOCOMOCO, NTNU.Curated, TRRUST, DoRothEA confidence C; PMID 7579328, 8585946]
9. RUNX1 (Runt-related transcription factor 1) induces transcription of [this gene product] [ExTRI, GOA, TRRUST, DoRothEA confidence D; PMID 21873977, 23974199]
10. AR (Androgen receptor) regulates transcription of [this gene product] [HTRIdb; PMID 20610535]
11. SP1 (Transcription factor Sp1) induces transcription of [this gene product] [ExTRI, GEREDB, SIGNOR; PMID 10989198]
12. TAL1 (T-cell acute lymphocytic leukemia protein 1) represses transcription of [this gene product] [ARACNe-GTEx, ENCODE-distal, PAZAR, TRRUST, DoRothEA confidence A; PMID 14715640]
13. hsa-miR-125a targets the mRNA of [this gene product] [miRTarBase; PMID 18308931]
14. hsa-miR-9 targets the mRNA of [this gene product] [miRTarBase; PMID 18308931]
15. Small molecules without a cited paper, each acts on [this gene product]: 449171, 5755 [CancerDrugsDB]

Intercellular roles and location: adhesion, cell adhesion, cell surface, cell surface ligand, ecm, extracellular, intracellular, ligand, plasma membrane, plasma membrane transmembrane, transmembrane, transmembrane predicted

Target: CD34
Identifier: P28906
Protein name: Hematopoietic progenitor cell antigen CD34